A lipid-related gene of Saccharomyces cerevisiae S288c (LIPID MAPS Proteome Database).

Reactome pathways: Rho GTPase cycle; Signal Transduction; Signaling by Rho GTPases
GO function: Rho GTPase activator activity (IDA); guanyl-nucleotide exchange factor activity (IEA)
GO process: actin cytoskeleton organization (IGI); establishment of cell polarity (IC); negative regulation of Rho protein signal transduction (IMP); positive regulation of Rho GTPase activity (IDA); small GTPase mediated signal transduction (IEA)
GO component: cell cortex (IDA); cellular bud tip (IDA); cytoplasm (IDA); incipient cellular bud site (IDA); mating projection tip (IDA); plasma membrane (IDA)
Domains: Pleckstrin homology domain; Ras guanine nucleotide exchange factor domain; Ras guanine-nucleotide exchange factors catalytic domain; Ras-like guanine nucleotide exchange factor, N-terminal; Rho GTPase activation protein; Rho GTPase-activating protein domain

Name of this entry: BEM2, Bem2p (Saccharomyces cerevisiae S288c).